Pathway figure: Systems analysis of avascular necrosis of femoral head using integrative data analysis and literature mining delineates pathways associated with disease
Paper: Systems analysis of avascular necrosis of femoral head using integrative data analysis and literature mining delineates pathways associated with disease. Ashwin Ashok Naik, et al. Sci Rep. 2020;10:18099. PMC7581770
Possible Homo sapiens genes, matched automatically to the figure's text: IGFBP3, BMP6, NFKB1, NFKB2, REL, RELA, RELB, SLTM, SETD2, MTHFR, AGER, CAT, MAP2, MMP9, APOB, VEGFA, TGFBR2, KDR, TGFBR3, TNFSF11, TF, CR2, ANXA2, ATM, OPRK1, APRT, VEGFC, VEGFD, VEGFB, PGF, MMP2, FLT1, FLT4

Caption: Pathway annotation analysis and functional implications of AVNFH SNP genes. (A) WikiPathways showing involvement of Endochondral Ossification, Angiogenesis, Differentiation pathway, Vitamin B12, Folate metabolism, Blood clotting, Complement and coagulation cascade. (B) KEGG pathways showing fluid shear stress and atherosclerosis. (C) Reactome pathways showing VEGF ligand–receptor interactions. (D) Functional implications of AVNFH SNPs ascertained from literature (References are provided under supplementary references S7).
